MNXR121618: reaction in the MetaNetX namespace

Reaction: 18-oxo-oleoyl-CoA + NADP(+) + H2O = omega-carboxy-(9Z)-octadec-9-enoyl-CoA + 2 H(+) + NADPH
Mass and charge balanced.
Compounds:
- 18-oxo-oleoyl-CoA (MNXM147695; metacycM:CPD-17623), C39H62N7O18P3S, charge -4, SMILES CC(C)(COP(=O)([O-])OP(=O)([O-])OC[C@H]1O[C@@H](N2C=NC3=C2N=CN=C3N)[C@H](O)[C@@H]1OP(=O)([O-])[O-])[C@@H](O)C(=O)NCCC(=O)NCCSC(=O)CCCCCCC/C=C\CCCCCCCC=O
- NADP(+) (MNXM5; chebi:58349), C21H25N7O17P3, charge -3, SMILES NC(=O)C1=CC=C[N+]([C@@H]2O[C@H](COP(=O)([O-])OP(=O)([O-])OC[C@H]3O[C@@H](N4C=NC5=C4N=CN=C5N)[C@H](OP(=O)([O-])[O-])[C@@H]3O)[C@@H](O)[C@H]2O)=C1
- H2O (WATER; mnx:WATER), H2O, charge 0, SMILES [H]O[H]
- omega-carboxy-(9Z)-octadec-9-enoyl-CoA (MNXM148386; metacycM:CPD-17624), C39H61N7O19P3S, charge -5, SMILES CC(C)(COP(=O)([O-])OP(=O)([O-])OC[C@H]1O[C@@H](N2C=NC3=C2N=CN=C3N)[C@H](O)[C@@H]1OP(=O)([O-])[O-])[C@@H](O)C(=O)NCCC(=O)NCCSC(=O)CCCCCCC/C=C\CCCCCCCC(=O)[O-]
- H(+) (MNXM1; mnx:PROTON), H, charge 1, SMILES [H+]
- NADPH (MNXM738702; chebi:57783), C21H26N7O17P3, charge -4, SMILES NC(=O)C1=CN([C@@H]2O[C@H](COP(=O)([O-])OP(=O)([O-])OC[C@H]3O[C@@H](N4C=NC5=C4N=CN=C5N)[C@H](OP(=O)([O-])[O-])[C@@H]3O)[C@@H](O)[C@H]2O)C=CC1
EC numbers: 1.2.1

The same reaction in each source database:
- MetaCyc RXN-2122: 18-oxo-oleoyl-CoA + NADP+ + H2O = omega-carboxy-(9Z)-octadec-9-enoyl-CoA + NADPH + 2 H+
- ModelSEED rxn48109: H2O + NADP + 18-oxo-9Z-octadec-9-enoyl-CoA = NADPH + 2 H+ + 18-carboxyl oleoyl-CoA
